Expansion of Gamma-Butyrolactone Signaling Molecule Biosynthesis to Phosphotriester Natural Products
Expansion of Gamma-Butyrolactone Signaling Molecule Biosynthesis to Phosphotriester Natural Products. Yuta Kudo, et al. ACS Chem Biol. ;15(12):3253-3261. PMC8217639, F3

Enzymatic pathway toward Sal-GBL1 (2) and Sal-GBL pyrophosphate and hypothetical biosynthetic pathway to salinipostin A (1). Solid arrows represent confirmed biochemical reactions, while dashed arrows are proposed. See for the putative functions of the Spt proteins.
